antitoxin RelB/F
KEGG ortholog K28297
Symbol: relB_F
